Reaction: geranyldiphosphate diphosphate lyase [(+)-(R)-limonene-forming]
KEGG reaction R06120

Equation
Geranyl diphosphate <=> (R)-Limonene + Diphosphate

Compounds
- Diphosphate (C00013, H4P2O7)
- Geranyl diphosphate (C00341, C10H20O7P2)
- (R)-Limonene (C06099, C10H16)

Substrate-product pairs
- Geranyl diphosphate / (R)-Limonene (RC02771)

Pathways
- Monoterpenoid biosynthesis (map00902)
- Metabolic pathways (map01100)
- Biosynthesis of secondary metabolites (map01110)

Enzymes
- (R)-limonene synthase (EC 4.2.3.20)

Orthologs
- (R)-limonene synthase (K15096)

Cross-references
- RHEA: 10943
